Caption: We propose that depletion of CD164 leads to suppression of proliferation, migration, and invasion in glioblastoma cells through activation of the CXCR4/Akt/Beclin-1 pathway, resulting in the induction of autophagy. (↑increase, ↓decrease, ⊥inhibition).
Paper: CD164 regulates proliferation, progression, and invasion of human glioblastoma cells. Chung-Ching Wang, et al. Oncotarget. 2019 Mar 12;10(21):2041-2054. PMC6459350, F7
Pathway figure: CD164 regulates proliferation, progression, and invasion of human glioblastoma cells
